Working model for recognition of a stalled ribosome by recycling factors

Organism: Plasmodium falciparum 3D7
Source: Malaria Parasite Metabolic Pathways (MPMP)

Category: Genetic Information Processing > Translation

Roles in the map and the genes that fill them:
- Dom34: PF3D7_0722100 (protein pelota homolog, putative)
- eEF2: PF3D7_1451100 (elongation factor 2)
- eF1A: PF3D7_1123400 (eukaryotic peptide chain release factor GTP-binding subunit, putative, erf3); PF3D7_1357000 (elongation factor 1-alpha); PF3D7_1357100 (elongation factor 1-alpha)
- eRF1 (EC 3.1.1.29): PF3D7_0212300 (eukaryotic peptide chain release factor subunit 1, putative; ERF1); PF3D7_0932400 (peptide chain release factor 1); PF3D7_1428600 (peptide chain release factor 1)
- eRF3 (EC 3.1.1.29): PF3D7_0409700 (peptide chain release factor 2, putative)
- eRF3: PF3D7_0701300 (rifin, pseudogene)
- Hbs1: PF3D7_1357000 (elongation factor 1-alpha)
- Rli1: PF3D7_1368200 (ABC transporter E family member 1, putative)
